iKS1317 (BioModels BIOMD0000001087): Histidine metabolism
Organism: an unnamed organism
14 reactions and 15 genes.
The model assigns no subsystems; reactions are grouped by the KEGG pathway of their KEGG reaction, so a group may be only a fragment of its pathway.

- ATP + 5-Phospho-alpha-D-ribose 1-diphosphate → Diphosphate + 1-(5-Phosphoribosyl)-ATP in the cytoplasm. ATP phosphoribosyltransferase (EC 2.4.2.17), encoded by hisG.
- H2O + 1-(5-Phosphoribosyl)-ATP → H+ + Diphosphate + 1-(5-Phosphoribosyl)-AMP in the cytoplasm. phosphoribosyl-ATP pyrophosphatase (EC 3.6.1.31), encoded by hisE.
- H2O + 1-(5-Phosphoribosyl)-AMP → 1-(5-Phosphoribosyl)-5-[(5-phosphoribosylamino)methylideneamino]imidazole-4-carboxamide in the cytoplasm. phosphoribosyl-AMP cyclohydrolase (EC 3.5.4.19), encoded by hisI.
- 1-(5-Phosphoribosyl)-5-[(5-phosphoribosylamino)methylideneamino]imidazole-4-carboxamide → 5-[(5-phospho-1-deoxyribulos-1-ylamino)methylideneamino]-1-(5-phosphoribosyl)imidazole-4-carboxamide in the cytoplasm. 1-(5-phosphoribosyl)-5-[(5-phosphoribosylamino)methylideneamino)imidazole-4-carboxamide isomerase (irreversible) (EC 5.3.1.16), encoded by SCO2050.
- L-Glutamine + 5-[(5-phospho-1-deoxyribulos-1-ylamino)methylideneamino]-1-(5-phosphoribosyl)imidazole-4-carboxamide → 5-Amino-1-(5-Phospho-D-ribosyl)imidazole-4-carboxamide + D-erythro-1-(Imidazol-4-yl)glycerol 3-phosphate + L-Glutamate + H+ in the cytoplasm. Imidazole-glycerol-3-phosphate synthase (EC 2.4.2.-, 4.1.3.-, 4.3.2.), encoded by SC4G6.17c and hisH.
- D-erythro-1-(Imidazol-4-yl)glycerol 3-phosphate → H2O + 3-(Imidazol-4-yl)-2-oxopropyl phosphate in the cytoplasm. imidazoleglycerol-phosphate dehydratase (EC 4.2.1.19), encoded by hisB.
- L-Glutamate + 3-(Imidazol-4-yl)-2-oxopropyl phosphate → 2-Oxoglutarate + L-Histidinol phosphate in the cytoplasm. histidinol-phosphate transaminase (EC 2.6.1.9), encoded by SCI39.06 or SCO2053 or SCO3944.
- H2O + L-Histidinol phosphate → L-Histidinol + Phosphate in the cytoplasm. histidinol-phosphatase (EC 3.1.3.15), encoded by SC7E4.05c.
- L-Histidinol + NAD+ ⇌ H+ + L-Histidinal + NADH in the cytoplasm. L-Histidinol:NAD+ oxidoreductase (EC 1.1.1.23), encoded by hisD.
- H2O + L-Histidinal + NAD+ ⇌ 2 H+ + L-Histidine + NADH in the cytoplasm. L-histidinal:NAD+ oxidoreductase (EC 1.1.1.23), encoded by hisD.
- L-Histidine → Ammonium + Urocanate in the cytoplasm. histidase (EC 4.3.1.3), encoded by hutH.
- H2O + Urocanate → 4-Imidazolone-5-propanoate in the cytoplasm. urocanase (EC 4.2.1.49), encoded by SCO3073.
- 4-Imidazolone-5-propanoate + H2O → N-Formimidoyl-L-glutamate + H+ in the cytoplasm. imidazolonepropionase (EC 3.5.2.7), encoded by SCE25.11c.
- N-Formimidoyl-L-glutamate + H2O + H+ → Formamide + L-Glutamate in the cytoplasm. formimidoylglutamase (EC 3.5.3.8), no gene assigned.